Tetrahydrofolate interconversion in Legionella pneumophila (strain Paris)

Class: One-carbon metabolism

Member: Bifunctional protein FolD, gene folD (lpp1261), UniProt Q5X5Q9, EC 1.5.1.5, 3.5.4.9
  (6R)-5,10-methylene-5,6,7,8-tetrahydrofolate + NADP(+) = (6R)-5,10-methenyltetrahydrofolate + NADPH [RHEA:22812]
  (6R)-5,10-methenyltetrahydrofolate + H2O = (6R)-10-formyltetrahydrofolate + H(+) [RHEA:23700]
  Evidence for the pathway: by sequence model
Member: Serine hydroxymethyltransferase, gene glyA (lpp0791), UniProt Q5X722, EC 2.1.2.1
  (6R)-5,10-methylene-5,6,7,8-tetrahydrofolate + glycine + H2O = (6S)-5,6,7,8-tetrahydrofolate + L-serine [RHEA:15481]
  Cofactors: pyridoxal 5'-phosphate
  Location: Cytoplasm
  Function: Catalyzes the reversible interconversion of serine and glycine with tetrahydrofolate (THF) serving as the one-carbon carrier. This reaction serves as the major source of one-carbon groups required for the biosynthesis of purines, thymidylate, methionine, and other important biomolecules. Also exhibits THF-independent aldolase activity toward beta-hydroxyamino acids, producing glycine and aldehydes, via a retro-aldol mechanism.
  Evidence for the pathway: by sequence model
